MANSC4 (Homo sapiens): relations recorded in Comparative Toxicogenomics Database

MANSC4 is affected by aristolochic acid A [PMID 33212167]; benzo[a]pyrene [PMID 27901495].